MNXR101332: 1-acylglycerol acylhydrolase (18:1(9Z))

Reaction: (9Z)-octadecenoate (MNXM1364393) + glycerol (MNXM89612) = 1-monoacylglycerol (18:1(9Z)) (MNXM147360) + H2O (WATER)
Not balanced or not checked.
Compounds:
- (9Z)-octadecenoate (MNXM1364393; chebi:30823), C18H33O2, charge -1, SMILES CCCCCCCC/C=C\CCCCCCCC(=O)[O-]
- glycerol (MNXM89612; chebi:17754), C3H8O3, charge 0, SMILES OCC(O)CO
- 1-monoacylglycerol (18:1(9Z)) (MNXM147360; biggM:mag1819Z)
- H2O (WATER; mnx:WATER), H2O, charge 0, SMILES [H]O[H]

The same reaction in each source database:
- BiGG MAGAH1819Z (1-acylglycerol acylhydrolase (18:1(9Z))): Glycerol + H+ + Octadecenoate (18:1(9Z)) = H2O H2O + 1-monoacylglycerol (18:1(9Z))
- BiGG MAGAH1819Z_c (1-acylglycerol acylhydrolase (18:1(9Z))): Glycerol + H+ + Octadecenoate (n-C18:1) = H2O H2O + 1-monoacylglycerol (18:1(9Z))
- ModelSEED rxn34967 (1-acylglycerol acylhydrolase (18:1(9Z)); R_MAGAH1819Z): H2O + 1-monoacylglycerol (18:1(9Z)) = H+ + Glycerol + octadecenoate (18:1(9Z))
